ABCG5 (ATP-binding cassette, sub-family G (WHITE), member 5)
Signalling relations curated in SPIKE. Organism: Homo sapiens.

- Interacts with: NCK1 [PMID 17474147]; ABCG8 (IP) [PMID 16870176]; PIK3R1 [PMID 17474147]